Mechanism used by EGCG to promote cancer cell growth arrest and apoptosis
Advances in the Antagonism of Epigallocatechin-3-gallate in the Treatment of Digestive Tract Tumors. Changwei Liu, et al. Molecules. 2019 May;24(9):1726. PMC6539113, F2

The mechanism used by EGCG to promote cancer cell growth arrest and apoptosis. EGCG blocks the the phosphatidylinositol 3 kinase (PI3K)-Akt pathway and downregulates Cyclin D-1 expression, leading to cell cycle arrest. This effect can also be achieved by the upregulation of p53 expression. EGCG inhibits FLAs-mediated JNK signaling pathway, increases the ratio of Bax/Bcl-2, and promotes apoptosis. Other roles of EGCG include promoting the increase of Cyt-c in the mitochondrial inner membrane, destroying the membrane potential of the mitochondrial membrane, activating caspase, and promoting tumor cell migration and apoptosis. EGCG also inhibits TNF-α, LPS and other mediated inflammatory signaling pathways, blocks NF-κB activation, induces NF-κB/P65 subunit digestion, disrupts its domain, promotes cancer cell apoptosis and reduces validation response caused by somatic apoptosis.
